Organism: Oenothera elata subsp. hookeri (Hooker's evening primrose) (Oenothera hookeri)

Sub-pathway: malonyl-CoA from acetyl-CoA
Step 1 of 1: Acetyl-coenzyme A carboxylase carboxyl transferase subunit beta, chloroplastic, gene accD, UniProt Q9MTL3, EC 2.1.3.15
  N(6)-carboxybiotinyl-L-lysyl-[protein] + acetyl-CoA = N(6)-biotinyl-L-lysyl-[protein] + malonyl-CoA [RHEA:54728]
  Cofactors: Zn(2+)
  Location: Plastid, chloroplast stroma
  Evidence for the pathway: by sequence model

Pathway: malonyl-CoA biosynthesis (lipid metabolism) in Oenothera elata subsp. hookeri (Hooker's evening primrose) (Oenothera hookeri).
